EC 3.5.1.48: acetylspermidine deacetylase (BRENDA)
Reaction: N8-Acetylspermidine + H2O = acetate + spermidine
Class: Hydrolases > Acting on carbon-nitrogen bonds, other than peptide bonds > In linear amides
Synonyms: N8-acetyl-monoacetylspermidine deacetylase, N8-acetylspermidine deacetylase, N1-acetylspermidine amidohydrolase, acetylpolyamine amidohydrolase, HDAC10, histone deacetylase 10, APAH, N1-acetylspermidine deacetylase, zHDAC10, polyamine deacetylase
KEGG pathways: Arginine and proline metabolism

Suzuke, O.; Kumazawa, T.; Seno, H.; Matsumoto, T. Acetylspermidine deacetylase activities in human organs (1987), Med. Sci. Res., 15, 675-676.
Organisms: Homo sapiens
Substrates and products: diacetylspermidine + H2O -> acetate + spermidine (81.9% activity of that of N8-acetylspermidine); N1-acetylspermidine + H2O -> acetate + spermidine (low activity); N8-acetylspermidine + H2O -> acetate + spermidine (highest activity)
Inhibitors (-): 2-mercaptoethanol (slight inhibition at 1 mM); 8-hydroxyquinoline (slight inhibition at 1 mM); Acriflavin (strong inhibition at 1 mM); Cu2+ (nearly complete inhibition at 1 mM); dithiothreitol (remarkable inhibition at 1 mM); Fe2+ (strong inhibition at 1 mM); iodoacetamide (slight inhibition at 1 mM); NaN3 (slight inhibition at 1 mM); p-chloromercuribenzoic acid (complete inhibition at 1 mM); Pargyline (slight inhibition at 1 mM); Quinacrine (strong inhibition at 1 mM); Semicarbazide (slight inhibition at 1 mM)
KM: 0.211 mM for N8-Acetylspermidine
Source tissue: brain (lowest activity level); heart; kidney; liver (highest activity level); lung; pancreas; small intestine; spleen
pH optimum: 8-8.5

Wang, Z.; Fries, D.; Blankenship, J. Effect of N8-acetylspermidine deacetylase inhibition on the growth of L1210 cells (1999), Biochem. Pharmacol., 57, 1095-1103.
Organisms: Mus musculus
Protein: L1210 cells
Substrates and products: N1-acetylspermidine + H2O -> acetate + spermidine; N8-acetylspermidine + H2O -> acetate + spermidine
Inhibitors (-): 7-[N-(3-aminopropyl)amino]heptan-2-one (stimulation of cell growth due to inhibition of N8-acetylspermidine deacetylase, maximum cell growth stimulation at 0.1 mM); N8-Acetylspermidine (stimulation of cell growth due to inhibition of N8-acetylspremidine deacetylase, maximum cell growth stimulation above 1 mM)
Localisation: cytosol
Source tissue: cell culture

Menezes, A.M.S.; Blankenship, J. Differentiation of PC 12 cells induced by inhibition of N8-acetylspermidine deacetylase using 7-[N-(3-aminopropyl)amino]heptan-2-one (1993), Proc. West. Pharmacol. Soc., 36, 21-24.
Organisms: Rattus sp.
Protein: PC 12 cells
Inhibitors (-): 7-[N-(3-aminopropyl)amino]heptan-2-one (induction of neurite outgrowth at 0.001 to 0.0001 mM due to inhibition of N8-acetylspermidine deacetylase, involvement in differentiation of PC 12 cells)
Source tissue: cell culture; liver

Huang, T.L.; Dredar, S.A.; Manneh, V.A.; Blankenship, J.W.; Fries, D.S. Inhibition of N8-acetylspermidine deacetylase by active-site-directed metal coordination inhibitiors (1992), J. Med. Chem., 35, 2414-2418.
Organisms: Rattus sp.
Substrates and products: N8-acetylspermidine + H2O -> acetate + spermidine (involvement in cell growth and differentiation)
Inhibitors (-): 1,10-phenanthroline (Ki: 1.3 mM); 2,2'-dipyridyl (Ki: 1.9 mM); 3-[(3-aminopropyl)amino]-N-hydroxyhexanamide (non-competitive inhibition, Ki: 1 nM); 6-aminohexanoic acid (Ki: 0.05 mM); 6-[(3-aminopropyl)amino]hexanoic acid (Ki: 0.011 mM); diisopropyl fluorophosphate (weak inhibition, Ki: 33 mM); EDTA (Ki: 3.5 mM); N-ethylmaleimide (Ki: 0.86 mM); p-chloromercuribenzoic acid (Ki: 0.15 mM); sodium butyrate (weak inhibition, Ki: 38.5 mM)
Ki: 0.000001 mM for 3-[(3-aminopropyl)amino]-N-hydroxyhexanamide (non-competitive inhibition); 0.011 mM for 6-[(3-aminopropyl)amino]hexanoic acid; 0.05 mM for 6-aminohexanoic acid; 0.15 mM for p-chloromercuribenzoic acid; 1.3 mM for 1,10-phenanthroline; 1.9 mM for 2,2'-dipyridyl; 3.5 mM for EDTA; 33 mM for diisopropyl fluorophosphate (weak inhibition); 38.5 mM for sodium butyrate (weak inhibition)
KM: 0.011 mM for N8-Acetylspermidine
Localisation: cytosol

Marchant, P.; Manneh, V.A.; Blankenship, J. N1-Acetylspermidine is not a substrate for N-acetylspermidine deacetylase (1986), Biochim. Biophys. Acta, 881, 297-299.
Organisms: Rattus sp.
Substrates and products: N8-acetylspermidine + H2O -> acetate + spermidine (preferred substrate)
Inhibitors (-): dithiothreitol (inhibition above 3 mM); EDTA (inhibition above 2.5 mM)
Localisation: cytosol
Source tissue: liver

Manneh, V.A.; Blankenship, J. Inhibitor studies on the characteristics of the active site of rat liver N8-acetylspermidine deacetylase (1985), Proc. West. Pharmacol. Soc., 28, 255-258.
Organisms: Rattus sp.
Substrates and products: N8-acetylspermidine + H2O -> acetate + spermidine
Inhibitors (-): 5-Aminovaleric acid (Ki: 4.1 mM); Diethylmalonate (Ki: 8 mM); echothiopate (non-competitive inhibition, Ki: 0.4 mM, i.e.ammonium, (2-mercaptoethyl)trimethyl-, S-ester with O,O-diethyl phosphorothioate); EDTA (Ki: 5 mM); N-acetylputrescine (Ki: 0.8 mM); N-ethylmaleimide (Ki: 0.86 mM); N1-acetylspermidine (Ki: 1.37 mM)
Ki: 0.4 mM for echothiopate (non-competitive inhibition, i.e.ammonium, (2-mercaptoethyl)trimethyl-, S-ester with O,O-diethyl phosphorothioate); 0.8 mM for N-acetylputrescine; 1.37 mM for N1-acetylspermidine; 4.1 mM for 5-Aminovaleric acid; 5 mM for EDTA; 8 mM for Diethylmalonate
KM: 0.011 mM for N8-Acetylspermidine
Localisation: cytosol
Source tissue: liver

Libby, P.R. Acetylspermidine deacetylase (rat liver) (1983), Methods Enzymol., 94, 329-331.
Organisms: Rattus sp.
Substrates and products: N1-acetylspermidine + H2O -> acetate + spermidine; N1-acetylspermine + H2O -> spermine + acetate; N8-acetylspermidine + H2O -> acetate + spermidine
Activators (+): dithiothreitol (64% activation at 1 mM)
Inhibitors (-): 1,4-diaminobutane (competitive inhibition, Ki: 0.25 mM; putrescine); spermidine (competitive inhibition, Ki: 0.055 mM); spermine (competitive inhibition, Ki: 0.036 mM)
KM: 0.003 mM for N1-acetylspermidine; 0.016 mM for N1-acetylspermine
Specific activity: 0.54 µmol/min/mg
Localisation: cytosol
Source tissue: liver
pH optimum: 10.4
Storage: -20°C, presence of glycerol and thioglycerol, fully active up to 6 months
Purification: 29fold, chromatography techniques

Santacroce, M.J.; Blankenship, J. Inhibition of acetylspermidine deacetylating activity from rat liver (1982), Proc. West. Pharmacol. Soc., 25, 113-118.
Organisms: Rattus sp.
Substrates and products: N8-acetylspermidine + H2O -> acetate + spermidine (involvement in controlling the levels of polyamines and acetylated polyamines in tissues)
Inhibitors (-): 1,4-diaminobutane (Ki: 1.45 mM; putrescine); 1,5-Diaminopentane (cadaverine; Ki: 1.5 mM); 1,6-diaminohexane (Ki: 1.5 mM); acetylprocainamide (Ki: 1.9 mM); N1-acetylspermidine (Ki: 0.16 mM, competitive inhibition); spermidine (Ki: 0.31 mM); spermine (Ki: 1.15 mM)
Ki: 0.31 mM for spermidine; 1.15 mM for spermine; 1.45 mM for 1,4-diaminobutane; 1.5 mM for 1,6-diaminohexane; 1.5 mM for 1,5-Diaminopentane; 1.9 mM for acetylprocainamide
KM: 0.004 mM for N8-Acetylspermidine
Localisation: cytosol
Source tissue: liver

Blankenship, J. Deacetylation of N8-acetylspermidine by subcellular fractions of rat tissue (1978), Arch. Biochem. Biophys., 189, 20-27.
Organisms: Rattus sp.
Substrates and products: N8-acetylspermidine + H2O -> acetate + spermidine
Activators (+): dithiothreitol (93% increase of activity at 10 mM)
Localisation: cytosol
Source tissue: brain (4% activity of that in liver); heart (10% activity of that in liver); kidney (28% activity of that in liver); liver (highest activity level); lung (21% activity of that in liver); serum (0.2% activity of that in liver); skeletal muscle (2.5% activity of that in liver); spleen (47% activity of that in liver)
pH stability: 7.3-9 (activity not significantly affected within)
Thermal stability: 65 °C (complete inactivation after 10 min)

Libby, P.R. Properties of an acetylspermidine deacetylase from rat liver (1978), Arch. Biochem. Biophys., 188, 360-363.
Organisms: Rattus sp.
Substrates and products: N1-acetylspermidine + H2O -> acetate + spermidine; N1-acetylspermine + H2O -> spermine + acetate; N8-acetylspermidine + H2O -> acetate + spermidine
Inhibitors (-): 1,4-diaminobutane (competitive inhibition, Ki: 0.25 mM); spermidine (competitive inhibition, Ki: 0.055 mM); spermine (competitive inhibition, Ki: 0.036 mM)
KM: 0.003 mM for N1-acetylspermidine
Specific activity: 0.54 µmol/min/mg
Localisation: cytosol
Source tissue: liver
pH optimum: 10.4
Thermal stability: 37 °C (stable up to 30 min)
Purification: partial

Decroos, C.; Bowman, C.M.; Christianson, D.W. Synthesis and evaluation of N8-acetylspermidine analogues as inhibitors of bacterial acetylpolyamine amidohydrolase (2013), Bioorg. Med. Chem., 21, 4530-4540.
Organisms: Mycoplana ramosa
Natural substrates and products: the bacterial enzyme from Mycoplana ramosa has broader substrate specificity in comparison with mammalian enzyme. Its substrates include both small and large acetylpolyamines such as acetylputrescine, acetylcadaverine, N1- and N8-acetylspermidine, and N1-acetylspermine; N1-acetylspermidine + H2O -> acetate + spermidine
Substrates and products: acetylcadaverine + H2O -> acetate + cadaverine; acetylputrescine + H2O -> acetate + putrescine; usage of the commercially available Fluor-de-Lys deacetylase fluorogenic substrate fir enzyme activity assays; N1-acetylspermine + H2O -> acetate + spermine; N8-acetylspermidine + H2O -> acetate + spermidine
Metals and ions: Zn2+ (dependent on)
Inhibitors (-): 5-[(3-aminopropyl)amino]pentane-1-thiol; 5-[(3-aminopropyl)amino]pentylboronic acid; 6-[(3-aminopropyl)amino]-N-hydroxyhexanamide; 6-[(3-aminopropyl)amino]hexanoic acid; 7-[(3-aminopropyl)amino]-1,1,1-trifluoroheptan-2-one; 7-[(3-aminopropyl)amino]-1-methoxyheptan-2-one; 7-[(3-aminopropyl)amino]heptan-2-one; design, synthesis, and evaluation of N8-acetylspermidine analogues bearing different zinc binding groups as potential inhibitors of the enzyme, overview. Most of the synthesized compounds exhibit modest potency, with IC50 values in the mid-micromolar range, but compounds bearing hydroxamate or trifluoromethylketone zinc binding groups exhibit enhanced inhibitory potency in the mid-nanomolar range. Three compounds exhibit very poor inhibitory potency against th enzyme, 6-[(3-aminopropyl)amino]hexanoic acid, S-{5-[(3-aminopropyl)amino]pentyl} thioacetate, and N1-[5-(methylsulfonyl)pentyl]propane-1,3-diamine dihydrochloride; N',N''-bis(tert-butoxycarbonyl)-6-[(3-aminopropyl)amino]-N-hydroxyhexanamide; N',N''-bis(tert-butoxycarbonyl)-6-[(3-aminopropyl)amino]-N-methoxy-N-methylhexanamide; N,N'-bis(tert-butoxycarbonyl)-5-[(3-aminopropyl)amino]pentan-1-ol; N,N'-bis(tert-butoxycarbonyl)-5-[(3-aminopropyl)amino]pentane-1-thiol; N,N'-bis(tert-butoxycarbonyl)-6-[(3-aminopropyl)amino]hexanal; N,N'-bis(tert-butoxycarbonyl)-6-[(3-aminopropyl)amino]hexanoic acid; N,N'-bis(tert-butoxycarbonyl)-7-[(3-aminopropyl)amino]-1,1,1-trifluoroheptan-2-ol; N,N'-bis(tert-butoxycarbonyl)-7-[(3-aminopropyl)amino]-1,1,1-trifluoroheptan-2-one; N,N'-bis(tert-butoxycarbonyl)-7-[(3-aminopropyl)amino]-1-bromoheptan-2-ol; N,N'-bis(tert-butoxycarbonyl)-7-[(3-aminopropyl)amino]-1-bromoheptan-2-one; N,N'-bis(tert-butoxycarbonyl)-7-[(3-aminopropyl)amino]-1-methoxyheptan-2-ol; N,N'-bis(tert-butoxycarbonyl)-7-[(3-aminopropyl)amino]-1-methoxyheptan-2-one; N,N'-bis(tert-butoxycarbonyl)-7-[(3-aminopropyl)amino]heptan-2-one; N1,N3-bis(tert-butoxycarbonyl)-N1-(5-bromopentyl)propane-1,3-diamine; N1,N3-bis(tert-butoxycarbonyl)-N1-(hept-6-enyl)propane-1,3-diamine; N1,N3-bis(tert-butoxycarbonyl)-N1-(pent-4-enyl)propane-1,3-diamine; N1,N3-bis(tert-butoxycarbonyl)-N1-[5-(4,4,5,5-tetramethyl-1,3,2-dioxaborolan-2-yl)pentyl]propane-1,3-diamine; N1,N3-bis(tert-butoxycarbonyl)-N1-[5-(methylsulfonyl)pentyl]propane-1,3-diamine; N1,N3-bis(tert-butoxycarbonyl)-N1-[5-(methylthio)pentyl]propane-1,3-diamine; N1,N3-bis(tert-butoxycarbonyl)-N1-[5-(oxiran-2-yl)pentyl]propane-1,3-diamine; N1-(hept-6-enyl)propane-1,3-diamine; N1-(pent-4-enyl)propane-1,3-diamine; N1-[5-(methylsulfonyl)pentyl]propane-1,3-diamine; S-{5-[(3-aminopropyl)amino]pentyl} thioacetate; S-{7-[(3-aminopropyl)amino]-2-oxoheptyl} ethanethioate; S-{N,N'-bis(tert-butoxycarbonyl)-5-[(3-aminopropyl)amino]pentyl} thioacetate; S-{N,N'-bis(tert-butoxycarbonyl)-7-[(3-aminopropyl)amino]-2-oxoheptyl}thioacetate
Variants: H159A (catalytically inactive mutant)
Subunits: dimer
pH optimum: 8.2 (assay at)
Temperature optimum: 25 °C (assay at)
Cloning: recombinant expression in Escherichia coli strain BL21(DE3)
Names used: acetylpolyamine amidohydrolase; APAH; N1-acetylspermidine deacetylase; N8-acetylspermidine deacetylase

Shinsky, S.A.; Christianson, D.W. Polyamine deacetylase structure and catalysis prokaryotic acetylpolyamine amidohydrolase and eukaryotic HDAC10 (2018), Biochemistry, 57, 3105-3114 .
Organisms: Danio rerio, Homo sapiens
Protein: hdac10 (F1QCV2) [Danio rerio]; HDAC10 (Q969S8) [Homo sapiens]
Natural substrates and products: N8-acetylspermidine + H2O -> acetate + spermidine [Homo sapiens, Danio rerio]
Substrates and products: histone deacetylase 10 (HDAC10) from Danio rerio is a highly specific N8-acetylspermidine deacetylase. No activity with N1-acetylspermidine and N1-acetylspermine [Danio rerio]; histone deacetylase 10 (HDAC10) from Homo sapiens is a highly specific N8-acetylspermidine deacetylase. No activity with N1-acetylspermidine and N1-acetylspermine [Homo sapiens]
Metals and ions: Zn2+ (catalytic zinc ion) [Homo sapiens, Danio rerio]
Inhibitors (-): 7-[(3-aminopropyl)amino]-1,1,1-trifluoroheptan-2-one (AAT, binds as a tetrahedral gem-diolate to both APAH (acetylpolyamine amidohydrolase, EC 3.5.1.62) and HDAC10, thereby mimicking the tetrahedral intermediate and its flanking transition states in catalysis) [Danio rerio, Homo sapiens]
Function: evolution (the enzyme adopts the characteristic arginase-deacetylase fold and employ a Zn2+-activated water molecule for catalysis. The active sites of HDAC10 and APAH (acetylpolyamine amidohydrolase, EC 3.5.1.62) are sterically constricted to enforce specificity for long, slender polyamine substrates and exclude bulky peptides and proteins containing acetyl-L-lysine. The tertiary structure (a unique 310 helix defined by the P(E,A)CE motif) provides the steric constriction that directs the polyamine substrate specificity of HDAC10. Structure and catalytic mechanism of polyamine deacetylases, comparison of HDAC and APAH, overview) [Homo sapiens, Danio rerio]; nucleophilic attack of Zn2+-bound water at the amide carbonyl group polarized by Zn2+ and the catalytic tyrosine is facilitated by a general base. The Zn2+ ion, tyrosine, and tandem histidine residues contribute to transition state stabilization in each deacetylase. Collapse of the tetrahedral intermediate requires a proton donor, and the second histidine of the tandem pair must serve as the general acid due to its proximity to the leaving amino group. Structure-function analysis of substrate specificity, overview [Homo sapiens, Danio rerio]; physiological function (HDAC10 and spermidine act as mediators of autophagy) [Homo sapiens, Danio rerio]
Application: drug development (HDAC10 is a biomarker and a target for the design of isozyme-selective inhibitors that will suppress autophagic responses to cancer chemotherapy, thereby rendering cancer cells more susceptible to cytotoxic drugs) [Homo sapiens]; pharmacology (HDAC10 isozyme-selective inhibitors will suppress autophagic responses to cancer chemotherapy, thereby rendering cancer cells more susceptible to cytotoxic drugs) [Homo sapiens]
Names used: HDAC10 [Homo sapiens, Danio rerio]; histone deacetylase 10 [Homo sapiens, Danio rerio]; polyamine deacetylase [Homo sapiens, Danio rerio]

Hai, Y.; Shinsky, S.A.; Porter, N.J.; Christianson, D.W. Histone deacetylase 10 structure and molecular function as a polyamine deacetylase (2017), Nat. Commun., 8, 15368 .
Organisms: Danio rerio, Homo sapiens
Protein: hdac10 (F1QCV2) [Danio rerio]; HDAC10 (Q969S8) [Homo sapiens]
Natural substrates and products: N8-acetylspermidine + H2O -> acetate + spermidine [Homo sapiens, Danio rerio]
Substrates and products: 7-(Nalpha-acetyl-glycyl-L-alanyl-Nepsilon-acetyl-L-lysyl)amino-4-methylcoumarin + H2O -> ? (very low activity) [Danio rerio]; 7-(Nalpha-acetyl-glycyl-L-alanyl-Nepsilon-acetyl-L-lysyl)amino-4-methylcoumarin + H2O -> ? (low activity) [Homo sapiens]; 7-(Nalpha-acetyl-L-arginyl-glycyl-Nepsilon-acetyl-L-lysyl)-amino-4-methylcoumarin + H2O -> ? (very low activity) [Danio rerio]; 7-(Nalpha-acetyl-L-arginyl-glycyl-Nepsilon-acetyl-L-lysyl)-amino-4-methylcoumarin + H2O -> ? (low activity) [Homo sapiens]; acetylcadaverine + H2O -> acetate + cadaverine (high acitivity) [Homo sapiens, Danio rerio]; acetylputrescine + H2O -> acetate + putrescine (high acitivity) [Homo sapiens, Danio rerio]; the conserved glutamate gatekeeper and a sterically constricted active site confer specificity for N8-acetylspermidine hydrolysis and disfavour acetyllysine hydrolysis. Analysis of the intermolecular interactions of N8-acetylspermidine in the active site of hHDAC10 based on the structure of the Danio rerio enzyme-inhibitor crystal structure zHDAC10-AAT complex. No activity with N-(3-aminopropyl)acetamide, TK(ac)PIW, AK(ac)P, GAK(ac), AK(ac), K(ac)NL, K(ac)NL, and GAK(ac)NLQ [Homo sapiens]; zebrafish HDAC10 complexed with a transition-state analogue inhibitor reveals that a glutamate gatekeeper and a sterically constricted active site confer specificity for N8-acetylspermidine hydrolysis and disfavour acetyllysine hydrolysis. The N4 amino group of N8-acetylspermidine is recognized by a direct hydrogen bond with E117. No activity with TK(ac)PIW, AK(ac)P, GAK(ac), AK(ac), AK(ac)A, K(ac)NL, K(ac)NL, and GAK(ac)NLQ [Danio rerio]; N-(3-aminopropyl)acetamide + H2O -> propane-1,3-diamine + acetate (very low activity) [Danio rerio]; N-(8-aminooctyl)acetamide + H2O -> octane-1,8-diamine + acetate (moderate activity) [Homo sapiens]; N-(8-aminooctyl)acetamide + H2O -> octane-1,8-diamine + acetate (moderate to high activity) [Danio rerio]; N-butylacetamide + H2O -> butan-1-amine + acetate (very low activity) [Danio rerio]; N-butylacetamide + H2O -> butan-1-amine + acetate (low activity) [Homo sapiens]; N1,N8-diacetylspermidine + 2 H2O -> 2 acetate + spermidine (moderate activity) [Homo sapiens]; N1,N8-diacetylspermidine + H2O -> 2 acetate + spermidine (high activity) [Danio rerio]; N1-acetylspermidine + H2O -> acetate + spermidine (very low activity) [Danio rerio]; N1-acetylspermine + H2O -> acetate + spermine (very low activity) [Danio rerio]; N1-acetylspermine + H2O -> acetate + spermine (low activity) [Homo sapiens]; N8-acetylspermidine + H2O -> acetate + spermidine (best substrate) [Homo sapiens, Danio rerio]; Nalpha,Nepsilon-diacetyl-L-lysinamide + H2O -> ? (low activity) [Homo sapiens]; Nalpha-acetyl-L-alanyl-Nepsilon-acetyl-L-lysyl-L-alaninamide + H2O -> ? (low activity) [Homo sapiens, Danio rerio]
Metals and ions: Zn2+ (catalytic zinc ion, enzyme binding structure, overview) [Homo sapiens, Danio rerio]
Inhibitors (-): 7-[(3-aminopropyl)amino]-1,1,1-trifluoroheptan-2-one (AAT, enzyme-bound structure analysis, overview. This inhibitor binds as a transition state analogue) [Danio rerio]; 7-[(3-aminopropyl)amino]-1,1,1-trifluoroheptan-2-one (AAT, the inhibitor binds as a transition state analogue) [Homo sapiens]
Ki: 0.0007 mM for 7-[(3-aminopropyl)amino]-1,1,1-trifluoroheptan-2-one (pH 8.0, 22°C, recombinant enzyme) [Homo sapiens]; 0.0007 mM for 7-[(3-aminopropyl)amino]-1,1,1-trifluoroheptan-2-one (pH 8.0, 22°C, recombinant wild-type enzyme) [Danio rerio]
KM: steady-state kinetics [Homo sapiens]; 0.01 mM for 7-(Nalpha-acetyl-glycyl-L-alanyl-Nepsilon-acetyl-L-lysyl)amino-4-methylcoumarin (pH 8.0, 22°C, recombinant enzyme) [Homo sapiens]; 0.017 mM for 7-(Nalpha-acetyl-glycyl-L-alanyl-Nepsilon-acetyl-L-lysyl)amino-4-methylcoumarin (pH 8.0, 22°C, recombinant mutant D94A) [Danio rerio]; 0.022 mM for 7-(Nalpha-acetyl-glycyl-L-alanyl-Nepsilon-acetyl-L-lysyl)amino-4-methylcoumarin (pH 8.0, 22°C, recombinant wild-type enzyme) [Danio rerio]; 0.05 mM for Acetylcadaverine (pH 8.0, 22°C, recombinant mutant N93A) [Danio rerio]; 0.06 mM for Nalpha-acetyl-L-alanyl-Nepsilon-acetyl-L-lysyl-L-alaninamide (pH 8.0, 22°C, recombinant enzyme) [Homo sapiens]; 0.06 mM for 7-(Nalpha-acetyl-glycyl-L-alanyl-Nepsilon-acetyl-L-lysyl)amino-4-methylcoumarin (pH 8.0, 22°C, recombinant deletion mutant DELTAnuA2) [Danio rerio]; 0.06 mM for Acetylcadaverine (pH 8.0, 22°C, recombinant mutant E274L) [Danio rerio]; 0.06 mM for 7-(Nalpha-acetyl-glycyl-L-alanyl-Nepsilon-acetyl-L-lysyl)amino-4-methylcoumarin (pH 8.0, 22°C, recombinant mutant N93A) [Danio rerio]; 0.066 mM for 7-(Nalpha-acetyl-L-arginyl-glycyl-Nepsilon-acetyl-L-lysyl)-amino-4-methylcoumarin (pH 8.0, 22°C, recombinant wild-type enzyme) [Danio rerio]; 0.07 mM for 7-(Nalpha-acetyl-L-arginyl-glycyl-Nepsilon-acetyl-L-lysyl)-amino-4-methylcoumarin (pH 8.0, 22°C, recombinant mutant E274L) [Danio rerio]; 0.07 mM for 7-(Nalpha-acetyl-glycyl-L-alanyl-Nepsilon-acetyl-L-lysyl)amino-4-methylcoumarin (pH 8.0, 22°C, recombinant mutant E274L) [Danio rerio]; 0.08 mM for Nalpha-acetyl-L-alanyl-Nepsilon-acetyl-L-lysyl-L-alaninamide (pH 8.0, 22°C, recombinant wild-type enzyme) [Danio rerio]; 0.09 mM for Acetylcadaverine (pH 8.0, 22°C, recombinant wild-type enzyme) [Danio rerio]; 0.1 mM for N8-Acetylspermidine (pH 8.0, 22°C, recombinant enzyme) [Homo sapiens]; 0.11 mM for Acetylcadaverine (pH 8.0, 22°C, recombinant enzyme) [Homo sapiens]; 0.11 mM for 7-(Nalpha-acetyl-L-arginyl-glycyl-Nepsilon-acetyl-L-lysyl)-amino-4-methylcoumarin (pH 8.0, 22°C, recombinant enzyme) [Homo sapiens]; 0.11 mM for acetylputrescine (pH 8.0, 22°C, recombinant mutant D94A) [Danio rerio]; 0.11 mM for 7-(Nalpha-acetyl-L-arginyl-glycyl-Nepsilon-acetyl-L-lysyl)-amino-4-methylcoumarin (pH 8.0, 22°C, recombinant mutant N93A) [Danio rerio]; 0.13 mM for N8-Acetylspermidine (pH 8.0, 22°C, recombinant wild-type enzyme) [Danio rerio]; 0.13 mM for N8-Acetylspermidine (pH 8.0, 22°C, recombinant mutant E274L) [Danio rerio]; 0.13 mM for acetylputrescine (pH 8.0, 22°C, recombinant mutant N93A) [Danio rerio]; 0.14 mM for Nalpha,Nepsilon-diacetyl-L-lysinamide (pH 8.0, 22°C, recombinant enzyme) [Homo sapiens]; 0.14 mM for N8-Acetylspermidine (pH 8.0, 22°C, recombinant mutant D94A) [Danio rerio]; 0.15 mM for N1,N8-diacetylspermidine (pH 8.0, 22°C, recombinant enzyme) [Homo sapiens]; 0.15 mM for 7-(Nalpha-acetyl-L-arginyl-glycyl-Nepsilon-acetyl-L-lysyl)-amino-4-methylcoumarin (pH 8.0, 22°C, recombinant mutant D94A) [Danio rerio]; 0.15 mM for N8-Acetylspermidine (pH 8.0, 22°C, recombinant mutant N93A) [Danio rerio]; 0.16 mM for acetylputrescine (pH 8.0, 22°C, recombinant wild-type enzyme) [Danio rerio]; 0.16 mM for N-(8-aminooctyl)acetamide (pH 8.0, 22°C, recombinant enzyme) [Homo sapiens]; 0.16 mM for acetylputrescine (pH 8.0, 22°C, recombinant mutant E274L) [Danio rerio]; 0.17 mM for N-(8-aminooctyl)acetamide (pH 8.0, 22°C, recombinant wild-type enzyme) [Danio rerio]; 0.17 mM for acetylputrescine (pH 8.0, 22°C, recombinant enzyme) [Homo sapiens]; 0.18 mM for N1,N8-diacetylspermidine (pH 8.0, 22°C, recombinant wild-type enzyme) [Danio rerio]; 0.18 mM for N1-acetylspermine (pH 8.0, 22°C, recombinant enzyme) [Homo sapiens]; 0.26 mM for Acetylcadaverine (pH 8.0, 22°C, recombinant mutant D94A) [Danio rerio]; 0.27 mM for N8-Acetylspermidine (pH 8.0, 22°C, recombinant deletion mutant DELTAnuA2) [Danio rerio]; 0.9 mM for N-butylacetamide (pH 8.0, 22°C, recombinant wild-type enzyme) [Danio rerio]
kcat: steady-state kinetics of wild-type and mutant enzymes [Danio rerio]; 0.00007 s-1 for 7-(Nalpha-acetyl-glycyl-L-alanyl-Nepsilon-acetyl-L-lysyl)amino-4-methylcoumarin (pH 8.0, 22°C, recombinant mutant N93A) [Danio rerio]; 0.00033 s-1 for 7-(Nalpha-acetyl-glycyl-L-alanyl-Nepsilon-acetyl-L-lysyl)amino-4-methylcoumarin (pH 8.0, 22°C, recombinant wild-type enzyme) [Danio rerio]; 0.00038 s-1 for 7-(Nalpha-acetyl-glycyl-L-alanyl-Nepsilon-acetyl-L-lysyl)amino-4-methylcoumarin (pH 8.0, 22°C, recombinant enzyme) [Homo sapiens]; 0.00046 s-1 for 7-(Nalpha-acetyl-glycyl-L-alanyl-Nepsilon-acetyl-L-lysyl)amino-4-methylcoumarin (pH 8.0, 22°C, recombinant mutant D94A) [Danio rerio]; 0.0006 s-1 for Nalpha-acetyl-L-alanyl-Nepsilon-acetyl-L-lysyl-L-alaninamide (pH 8.0, 22°C, recombinant enzyme) [Homo sapiens]; 0.0013 s-1 for 7-(Nalpha-acetyl-L-arginyl-glycyl-Nepsilon-acetyl-L-lysyl)-amino-4-methylcoumarin (pH 8.0, 22°C, recombinant mutant D94A) [Danio rerio]; 0.0013 s-1 for 7-(Nalpha-acetyl-L-arginyl-glycyl-Nepsilon-acetyl-L-lysyl)-amino-4-methylcoumarin (pH 8.0, 22°C, recombinant mutant N93A) [Danio rerio]; 0.0015 s-1 for 7-(Nalpha-acetyl-L-arginyl-glycyl-Nepsilon-acetyl-L-lysyl)-amino-4-methylcoumarin (pH 8.0, 22°C, recombinant wild-type enzyme) [Danio rerio]; 0.008 s-1 for 7-(Nalpha-acetyl-L-arginyl-glycyl-Nepsilon-acetyl-L-lysyl)-amino-4-methylcoumarin (pH 8.0, 22°C, recombinant enzyme) [Homo sapiens]; 0.0092 s-1 for Nalpha,Nepsilon-diacetyl-L-lysinamide (pH 8.0, 22°C, recombinant enzyme) [Homo sapiens]; 0.011 s-1 for N1-acetylspermine (pH 8.0, 22°C, recombinant enzyme) [Homo sapiens]; 0.013 s-1 for Nalpha-acetyl-L-alanyl-Nepsilon-acetyl-L-lysyl-L-alaninamide (pH 8.0, 22°C, recombinant wild-type enzyme) [Danio rerio]; 0.02 s-1 for Acetylcadaverine (pH 8.0, 22°C, recombinant mutant E274L) [Danio rerio]; 0.021 s-1 for 7-(Nalpha-acetyl-glycyl-L-alanyl-Nepsilon-acetyl-L-lysyl)amino-4-methylcoumarin (pH 8.0, 22°C, recombinant deletion mutant DELTAnuA2) [Danio rerio]; 0.028 s-1 for N8-Acetylspermidine (pH 8.0, 22°C, recombinant mutant E274L) [Danio rerio]; 0.034 s-1 for acetylputrescine (pH 8.0, 22°C, recombinant mutant E274L) [Danio rerio]; 0.051 s-1 for Acetylcadaverine (pH 8.0, 22°C, recombinant mutant N93A) [Danio rerio]; 0.053 s-1 for 7-(Nalpha-acetyl-glycyl-L-alanyl-Nepsilon-acetyl-L-lysyl)amino-4-methylcoumarin (pH 8.0, 22°C, recombinant mutant E274L) [Danio rerio]; 0.06 s-1 for N-butylacetamide (pH 8.0, 22°C, recombinant wild-type enzyme) [Danio rerio]; 0.082 s-1 for N8-Acetylspermidine (pH 8.0, 22°C, recombinant deletion mutant DELTAnuA2) [Danio rerio]; 0.1 s-1 for N-(8-aminooctyl)acetamide (pH 8.0, 22°C, recombinant enzyme) [Homo sapiens]; 0.123 s-1 for N8-Acetylspermidine (pH 8.0, 22°C, recombinant mutant N93A) [Danio rerio]; 0.126 s-1 for acetylputrescine (pH 8.0, 22°C, recombinant mutant N93A) [Danio rerio]; 0.14 s-1 for Acetylcadaverine (pH 8.0, 22°C, recombinant enzyme) [Homo sapiens]; 0.14 s-1 for N1,N8-diacetylspermidine (pH 8.0, 22°C, recombinant enzyme) [Homo sapiens]; 0.21 s-1 for N-(8-aminooctyl)acetamide (pH 8.0, 22°C, recombinant wild-type enzyme) [Danio rerio]; 0.21 s-1 for 7-(Nalpha-acetyl-L-arginyl-glycyl-Nepsilon-acetyl-L-lysyl)-amino-4-methylcoumarin (pH 8.0, 22°C, recombinant mutant E274L) [Danio rerio]; 0.24 s-1 for acetylputrescine (pH 8.0, 22°C, recombinant mutant D94A) [Danio rerio]; 0.28 s-1 for N8-Acetylspermidine (pH 8.0, 22°C, recombinant enzyme) [Homo sapiens]; 0.29 s-1 for Acetylcadaverine (pH 8.0, 22°C, recombinant mutant D94A) [Danio rerio]; 0.35 s-1 for acetylputrescine (pH 8.0, 22°C, recombinant enzyme) [Homo sapiens]; 0.37 s-1 for Acetylcadaverine (pH 8.0, 22°C, recombinant wild-type enzyme) [Danio rerio]; 0.48 s-1 for N1,N8-diacetylspermidine (pH 8.0, 22°C, recombinant wild-type enzyme) [Danio rerio]; 0.58 s-1 for N8-Acetylspermidine (pH 8.0, 22°C, recombinant wild-type enzyme) [Danio rerio]; 0.7 s-1 for acetylputrescine (pH 8.0, 22°C, recombinant wild-type enzyme) [Danio rerio]; 0.9 s-1 for N8-Acetylspermidine (pH 8.0, 22°C, recombinant mutant D94A) [Danio rerio]
kcat/KM: 0.0012 mM-1 s-1 for 7-(Nalpha-acetyl-glycyl-L-alanyl-Nepsilon-acetyl-L-lysyl)amino-4-methylcoumarin (pH 8.0, 22°C, recombinant mutant N93A) [Danio rerio]; 0.0087 mM-1 s-1 for 7-(Nalpha-acetyl-L-arginyl-glycyl-Nepsilon-acetyl-L-lysyl)-amino-4-methylcoumarin (pH 8.0, 22°C, recombinant mutant D94A) [Danio rerio]; 0.01 mM-1 s-1 for Nalpha-acetyl-L-alanyl-Nepsilon-acetyl-L-lysyl-L-alaninamide (pH 8.0, 22°C, recombinant enzyme) [Homo sapiens]; 0.012 mM-1 s-1 for 7-(Nalpha-acetyl-L-arginyl-glycyl-Nepsilon-acetyl-L-lysyl)-amino-4-methylcoumarin (pH 8.0, 22°C, recombinant mutant N93A) [Danio rerio]; 0.015 mM-1 s-1 for 7-(Nalpha-acetyl-glycyl-L-alanyl-Nepsilon-acetyl-L-lysyl)amino-4-methylcoumarin (pH 8.0, 22°C, recombinant wild-type enzyme) [Danio rerio]; 0.023 mM-1 s-1 for 7-(Nalpha-acetyl-L-arginyl-glycyl-Nepsilon-acetyl-L-lysyl)-amino-4-methylcoumarin (pH 8.0, 22°C, recombinant wild-type enzyme) [Danio rerio]; 0.027 mM-1 s-1 for 7-(Nalpha-acetyl-glycyl-L-alanyl-Nepsilon-acetyl-L-lysyl)amino-4-methylcoumarin (pH 8.0, 22°C, recombinant mutant D94A) [Danio rerio]; 0.038 mM-1 s-1 for 7-(Nalpha-acetyl-glycyl-L-alanyl-Nepsilon-acetyl-L-lysyl)amino-4-methylcoumarin (pH 8.0, 22°C, recombinant enzyme) [Homo sapiens]; 0.061 mM-1 s-1 for N1-acetylspermine (pH 8.0, 22°C, recombinant enzyme) [Homo sapiens]; 0.066 mM-1 s-1 for Nalpha,Nepsilon-diacetyl-L-lysinamide (pH 8.0, 22°C, recombinant enzyme) [Homo sapiens]; 0.067 mM-1 s-1 for N-butylacetamide (pH 8.0, 22°C, recombinant wild-type enzyme) [Danio rerio]; 0.072 mM-1 s-1 for 7-(Nalpha-acetyl-L-arginyl-glycyl-Nepsilon-acetyl-L-lysyl)-amino-4-methylcoumarin (pH 8.0, 22°C, recombinant enzyme) [Homo sapiens]; 0.14 mM-1 s-1 for N1,N8-diacetylspermidine (pH 8.0, 22°C, recombinant enzyme) [Homo sapiens]; 0.163 mM-1 s-1 for Nalpha-acetyl-L-alanyl-Nepsilon-acetyl-L-lysyl-L-alaninamide (pH 8.0, 22°C, recombinant wild-type enzyme) [Danio rerio]; 0.213 mM-1 s-1 for acetylputrescine (pH 8.0, 22°C, recombinant mutant E274L) [Danio rerio]; 0.215 mM-1 s-1 for N8-Acetylspermidine (pH 8.0, 22°C, recombinant mutant E274L) [Danio rerio]; 0.304 mM-1 s-1 for N8-Acetylspermidine (pH 8.0, 22°C, recombinant deletion mutant DELTAnuA2) [Danio rerio]; 0.333 mM-1 s-1 for Acetylcadaverine (pH 8.0, 22°C, recombinant mutant E274L) [Danio rerio]; 0.35 mM-1 s-1 for 7-(Nalpha-acetyl-glycyl-L-alanyl-Nepsilon-acetyl-L-lysyl)amino-4-methylcoumarin (pH 8.0, 22°C, recombinant deletion mutant DELTAnuA2) [Danio rerio]; 0.757 mM-1 s-1 for 7-(Nalpha-acetyl-glycyl-L-alanyl-Nepsilon-acetyl-L-lysyl)amino-4-methylcoumarin (pH 8.0, 22°C, recombinant mutant E274L) [Danio rerio]; 0.82 mM-1 s-1 for N8-Acetylspermidine (pH 8.0, 22°C, recombinant mutant N93A) [Danio rerio]; 0.93 mM-1 s-1 for N-(8-aminooctyl)acetamide (pH 8.0, 22°C, recombinant enzyme) [Homo sapiens]; 0.97 mM-1 s-1 for acetylputrescine (pH 8.0, 22°C, recombinant mutant N93A) [Danio rerio]; 1.02 mM-1 s-1 for Acetylcadaverine (pH 8.0, 22°C, recombinant mutant N93A) [Danio rerio]; 1.16 mM-1 s-1 for Acetylcadaverine (pH 8.0, 22°C, recombinant mutant D94A) [Danio rerio]; 1.24 mM-1 s-1 for N-(8-aminooctyl)acetamide (pH 8.0, 22°C, recombinant wild-type enzyme) [Danio rerio]; 1.27 mM-1 s-1 for Acetylcadaverine (pH 8.0, 22°C, recombinant enzyme) [Homo sapiens]; 2.06 mM-1 s-1 for acetylputrescine (pH 8.0, 22°C, recombinant enzyme) [Homo sapiens]; 2.18 mM-1 s-1 for acetylputrescine (pH 8.0, 22°C, recombinant mutant D94A) [Danio rerio]; 2.8 mM-1 s-1 for N8-Acetylspermidine (pH 8.0, 22°C, recombinant enzyme) [Homo sapiens]; 4.11 mM-1 s-1 for Acetylcadaverine (pH 8.0, 22°C, recombinant wild-type enzyme) [Danio rerio]; 4.375 mM-1 s-1 for acetylputrescine (pH 8.0, 22°C, recombinant wild-type enzyme) [Danio rerio]; 4.46 mM-1 s-1 for N8-Acetylspermidine (pH 8.0, 22°C, recombinant wild-type enzyme) [Danio rerio]; 6.43 mM-1 s-1 for N8-Acetylspermidine (pH 8.0, 22°C, recombinant mutant D94A) [Danio rerio]; 8.84 mM-1 s-1 for 7-(Nalpha-acetyl-L-arginyl-glycyl-Nepsilon-acetyl-L-lysyl)-amino-4-methylcoumarin (pH 8.0, 22°C, recombinant mutant E274L) [Danio rerio]
Function: physiological function (cationic polyamines such as spermidine and spermine are critical in all forms of life, as they regulate the function of biological macromolecules. Intracellular polyamine metabolism is regulated by reversible acetylation and dysregulated polyamine metabolism is associated with neoplastic diseases such as colon cancer, prostate cancer and neuroblastoma. Both HDAC10 and its product spermidine are known to promote cellular survival through autophagy) [Homo sapiens]; physiological function (Cationic polyamines such as spermidine and spermine are critical in all forms of life, as they regulate the function of biological macromolecules. Intracellular polyamine metabolism is regulated by reversible acetylation. Both HDAC10 and its product spermidine are known to promote cellular survival through autophagy) [Danio rerio]
Variants: D94A (site-directed mutagenesis, steady-state kinetics) [Danio rerio]; E274L (site-directed mutagenesis, steady-state kinetics, mutation of the glutamate gatekeeper residue) [Danio rerio]; construction of deletion mutant DELTAnuA2, steady-state kinetics. The universal 310 helix nuA2 insertion in loop L1 further constricts the HDAC10 active site. Generation of mutant zHDAC10DELTA by treatement with trypsin [Danio rerio]; N93A (site-directed mutagenesis, steady-state kinetics) [Danio rerio]; Y307F (site-directed mutagenesis, introduction of the deactivating Y307F mutation facilitates crystallization) [Danio rerio]
pH optimum: 8 (assay at) [Homo sapiens, Danio rerio]
Temperature optimum: 22 °C (assay at room temperature) [Homo sapiens, Danio rerio]
Crystal structure: purified enzyme zHDAC10 mutant Y307F complexed with a polyamine transition state analogue inhibitor AAT, sitting drop vapour diffusion method, mixing of 400 nl of 30 mg/ml Y307F zHDAC10DELTA-AAT complex and 5 mM AAT with 400 nl of precipitant solution containing 0.2 M KH2PO4, and 20% PEG 3350, and equilibration against 0.08 ml precipitant solution, 24 h, 4°C, X-ray diffraction structure determination and analysis at 2.85 A resolution, molecular replacement using structure of the zHDAC6 CD1-TSA complex (PDB ID 5EEF) [Danio rerio]
Cloning: gene hdac10, DNA and amino acid sequence determination and analysis, sequence comparisons, recombinant expression of TEV-cleavable N-terminal His-MBP-tagged enzyme from codon-optimized HDAC10 gene (residues 2-675) in Escherichia coli strain BL21(DE3), expression of wild-type and mutant enzymes [Danio rerio]; gene HDAC10, DNA and amino acid sequence determination and analysis, sequence comparisons, recombinant expression of TEV-cleavable N-terminal His-MBP-tagged enzyme from codon-optimized HDAC10 gene in Escherichia coli strain BL21(DE3) [Homo sapiens]
Purification: recombinant TEV-cleavable N-terminal His-MBP-tagged enzyme from Escherichia coli strain BL21(DE3) by amylose affinity chromatography and anion exchange chromatography, the MBP-tag is not cleaved off [Homo sapiens]; recombinant TEV-cleavable N-terminal His-MBP-tagged wild-type and mutant enzymes from Escherichia coli strain BL21(DE3) by amylose affinity chromatography, TEV protease is used to remove the His-MBP-tag, followed by anion exchange chromatography and gel filtration [Danio rerio]
Names used: HDAC10 [Homo sapiens, Danio rerio]; histone deacetylase 10 [Homo sapiens, Danio rerio]; zHDAC10 [Danio rerio]